Orlistat
organism not stated, Comparative Toxicogenomics Database, MeSH D000077403

Orlistat results in decreased activity of protein:
- DAGLA, DAGLB (PMID 18657971)
- FASN (PMID 16986934)
- LPL (PMID 17517063)
- PNLIP (PMID 10095983)

Orlistat results in increased expression of protein:
- ADIPOQ (PMID 20415685)

Effects on cell and tissue processes:
- [Orlistat results in decreased activity of FASN protein] which results in increased apoptotic process, in Tumor Cells, Cultured (PMID 20373869)
- Orlistat inhibits the reaction [jinqi jiantang results in decreased lipase activity] (PMID 25698248)
